Experimental-Ubiquinone BiosynthesisVDC (SEED subsystem)

Functional roles, each with the reactions it catalyses.

Chorismate--pyruvate lyase (EC 4.1.3.40)
  Chorismate => Pyruvate + 4-Hydroxybenzoate (rxn00966)
4-hydroxybenzoate polyprenyltransferase (EC 2.5.1.39)
  4-Hydroxybenzoate + Farnesylfarnesylgeraniol => PPi + 3-Octaprenyl-4-hydroxybenzoate (rxn03893)
  4-Hydroxybenzoate + Solanesyl diphosphate => PPi + Nonaprenyl-4-hydroxybenzoate (rxn05034)
Para-hydroxybenzoate--polyprenyltransferase, mitochondrial precursor (EC 2.5.1.-)
  4-Hydroxybenzoate + Farnesylfarnesylgeraniol => PPi + 3-Octaprenyl-4-hydroxybenzoate (rxn03893)
3-polyprenyl-4-hydroxybenzoate carboxy-lyase (EC 4.1.1.-)
  H+ + 3-Octaprenyl-4-hydroxybenzoate => CO2 + 2-Octaprenylphenol (rxn03393)
3-polyprenyl-4-hydroxybenzoate carboxy-lyase UbiX (EC 4.1.1.-)
  H+ + 3-Octaprenyl-4-hydroxybenzoate => CO2 + 2-Octaprenylphenol (rxn03393)
Ubiquinone biosynthesis monooxygenase UbiB
  NADPH + O2 + H+ + 2-Octaprenylphenol => H2O + NADP + 2-Octaprenyl-6-hydroxyphenol (rxn03394)
3-demethylubiquinol 3-O-methyltransferase (EC 2.1.1.64)
  S-Adenosyl-L-methionine + 2-Octaprenyl-6-hydroxyphenol <=> S-Adenosyl-homocysteine + H+ + 2-Octaprenyl-6-methoxyphenol (rxn03395)
  S-Adenosyl-L-methionine + 2-Octaprenyl-3-methyl-5-hydroxy-6-methoxy-1,4-benzoquinone <=> S-Adenosyl-homocysteine + H+ + Ubiquinone-8 (rxn11946)
2-octaprenyl-6-methoxyphenol hydroxylase (EC 1.14.13.-)
  O2 + 2-Octaprenyl-6-methoxyphenol => H2O + 2-Octaprenyl-6-methoxy-1,4-benzoquinone (rxn12224)
Ubiquinone biosynthesis monooxgenase COQ6 (EC 1.14.13.-)
  O2 + 2-Octaprenyl-6-methoxyphenol => H2O + 2-Octaprenyl-6-methoxy-1,4-benzoquinone (rxn12224)
2-octaprenyl-3-methyl-6-methoxy-1,4-benzoquinol hydroxylase (EC 1.14.13.-)
  NADPH + O2 + H+ + 2-Octaprenyl-3-methyl-6-methoxy-1,4-benzoquinone => H2O + NADP + 2-Octaprenyl-3-methyl-5-hydroxy-6-methoxy-1,4-benzoquinone (rxn04139)

Class: Experimental Subsystems